YHL009W-B (SGD:S000007372)
Organism: Saccharomyces cerevisiae S288C
Type: Gene Ontology causal activity model

Annotated activities:
- YHL009W-B has DNA-directed DNA polymerase activity [sequence similarity: PMID 9582191]
- YHL009W-B has RNA binding [sequence similarity: PMID 9582191]
- YHL009W-B has RNA nuclease activity [sequence similarity: PMID 9582191]
- YHL009W-B has RNA-directed DNA polymerase activity [sequence similarity: PMID 9582191]
- YHL009W-B acts in retrotransposition [sequence similarity: PMID 9582191]
- YHL009W-B has peptidase activity [sequence similarity: PMID 9582191]
- YHL009W-B has zinc ion binding [automatically integrated combinatorial: PMID 30358795]
Other statements:
- YHL009W-B (located in nucleus) [direct assay: PMID 9448009]
- YHL009W-B (located in retrotransposon nucleocapsid) [sequence similarity: PMID 9582191]